Organism: Mus musculus
Source: PhosphoSitePlus regulatory sites

Modified sites with a known effect (1):
- T177 phosphorylation: TGTKPVAtPVDWKKG | domain 1-cysPrx_C | function: activity, induced; intracellular localization | note: NOX2 activated | PMID 21262967

Protein: Prdx6 (peroxiredoxin 6)
Protein type: Amino Acid Metabolism - phenylalanine; EC 1.11.1.15; EC 1.11.1.9; Energy Metabolism - methane; Oxidoreductase; Phospholipase
UniProt: O08709
